L1CAM interactions

Organism: Homo sapiens
Source: Reactome R-HSA-373760

The L1 family of cell adhesion molecules (L1CAMs) are a subfamily of the immunoglobulin superfamily of transmembrane receptors, comprised of four structurally related proteins: L1, Close Homolog of L1 (CHL1), NrCAM, and Neurofascin. These CAMs contain six Ig like domains, five or six fibronectin like repeats, a transmembrane region and a cytoplasmic domain. The L1CAM family has been implicated in processes integral to nervous system development, including neurite outgrowth, neurite fasciculation and inter neuronal adhesion.
L1CAM members are predominately expressed by neuronal, as well as some nonneuronal cells, during development. Except CHL1 all the other members of L1 family contain an alternatively spliced 12-nclueotide exon, encoding the amino acid residues RSLE in the neuronal splice forms but missing in the non-neuronal cells. The extracellular regions of L1CAM members are divergent and differ in their abilities to interact with extracellular, heterophilic ligands. The L1 ligands include other Ig-domain CAMs (such as NCAM, TAG-1/axonin and F11), proteoglycans type molecules (neurocan), beta1 integrins, and extra cellular matrix protein laminin, Neuropilin-1, FGF and EGF receptors. Some of these L1-interacting proteins also bind to other L1CAM members. For example TAG-1/axonin interact with L1 and NrCAM; L1, neurofascin and CHL1 binds to contactin family members. The cytoplasmic domains of L1CAM members are most highly conserved. Nevertheless, they have different cytoplasmic binding partners, and even those with similar binding partners may be involved in different signaling complexes and mechanisms. The most conserved feature of L1CAMs is their ability to interact with the actin cytoskeletal adapter protein ankyrin. The cytoplasmic ankyrin-binding domain, exhibits the highest degree of amino acid conservation throughout the L1 family.
Evidence (PubMed): 14709786, 17189949, 9211984, 18760361, 19356150

Part of: Axon guidance
Contains the pathways:
- NrCAM interactions
- Neurofascin interactions
- Interaction between L1 and Ankyrins
- Signal transduction by L1
- CHL1 interactions
- Recycling pathway of L1

Steps (the source gives no order):

(1) Interaction of L1 with Neurocan
Inputs: L1CAM + NCAN
Outputs: L1:Neurocan
Takes place in: plasma membrane
L1CAM binds with high affinity to the proteoglycan neurocan. Neurocan binds to the first Ig domain of L1CAM through its sushi module and a chondroitin sulphate chain. This interaction interferes with the homophilic interaction of L1CAM and inhibits neuronal adhesion and neurite extension mediated by L1CAM.
Where:
  L1:Neurocan = complex of L1CAM, NCAN
Evidence (PubMed): 10934197

(2) Cis-heterodimerization of L1 and Axonin-1
Inputs: L1CAM + CNTN2
Outputs: L1:Axonin-1
Takes place in: plasma membrane
By analogy to the well-studied chicken system, L1 can be coexpressed with axonin-1 (TAG-1/Contactin-2) on same growth cone membrane and the two proteins form a cis-heterodimer required for neurite growth.
Where:
  L1:Axonin-1 = complex of L1CAM, CNTN2

(3) LYPLA2 hydrolyses PALM-C3,4-GAP43
Inputs: PALM-C3,4-GAP43 [plasma membrane] + 2 H2O [cytosol]
Outputs: GAP43 [plasma membrane] + 2 PALM [cytosol]
Catalyst: LYPLA2 [cytosol], palmitoyl-(protein) hydrolase activity (EC 3.1.2.22)
Neuromodulin (GAP43) is a protein associated with nerve growth. It is a major component of the motile "growth cones" that form the tips of elongating axons (Gauthier-Campbell et al. 2004). An acylation/deacylation cycle is necessary to maintain the steady-state subcellular distribution and biological activity of S-acylated proteins and GAP43 is dually palmitoylated at cysteines 3 and 4 (PALM-C3,4-GAP43). Acyl-protein thioesterase 2 (LYPLA2, APT2) is the protein thioesterase involved in the acylation/deacylation cycle for GAP43 (Tomatis et al. 2010).
Where:
  PALM-C3,4-GAP43: with S-palmitoyl-L-cysteine at 3, S-palmitoyl-L-cysteine at 4
  PALM = hexadecanoate
Evidence (PubMed): 14978216, 21152083

(4) Interaction of L1 with Laminin-1
Inputs: L1:HNK-1 [plasma membrane] + Laminin-1 [extracellular region]
Outputs: L1:Laminin [plasma membrane]
While HNK-1 (human natural killer 1) carbohydrate is expressed on several kinds of cell adhesion molecules in the nervous system, L1CAM is the major carrier of HNK-1 carbohydrate. HNK-1 also functions as a ligand for Laminin. L1 binds in a concentration-dependent and saturating manner to Laminin in presence of HNK-1.
Where:
  L1:HNK-1 = complex of L1CAM, HNK-1 carbohydrate
  Laminin-1 = complex of LAMC1, LAMB1, LAMA1
  L1:Laminin = complex of L1:HNK-1, Laminin-1
Evidence (PubMed): 9003039

(5) L1 binds RanBPM
Inputs: L1CAM [plasma membrane] + RANBP9 [cytosol]
Outputs: L1:RanBPM [plasma membrane]
L1 and RanBPM interact with one another and the N-terminus of RanBPM was sufficient for the interaction with L1. RanBPM interacts with RAN, a Ras-like small GTPase that functions as a carrier in nuclear-cytoplasmic exchange. It directly interacts with Sos to activate Ras and induce ERK phosphorylation. RanBPM might function as an adaptor to mediate L1-induced ERK activation.
Where:
  L1:RanBPM = complex of L1CAM, RANBP9
Evidence (PubMed): 16000162

(6) Phosphorylation of L1 by EPHB2
Inputs: L1CAM [plasma membrane] + EPHB2 [plasma membrane] + ATP [cytosol]
Outputs: ADP [cytosol] + p-Y-L1:EPHB2 [plasma membrane]
Catalyst: EPHB2 [plasma membrane], protein tyrosine kinase activity (EC 2.7.10.2)
EPH kinase Cek5/EPHB2 phosphorylates tyrosine residue in the cytoplasmic domain of NgCAM/L1. The tyrosine 1229 may be the target site. EphrinB/EphB signaling enhances L1-dependent adhesion to substrates including ALCAM and extracellular matrix proteins.
Where:
  p-Y-L1:EPHB2 = complex of p-Y-L1CAM, EPHB2
  p-Y-L1CAM: with O4'-phospho-L-tyrosine
Evidence (PubMed): 9089215, 18171935

(7) Cis-heterodimerization of L1 and DM-GRASP/ALCAM/BEN
Inputs: L1CAM + ALCAM
Outputs: L1:ALCAM
Takes place in: plasma membrane
DM GRASP/ALCAM/BEN is one of the heterodimerizing partners for L1/NgCAM. Interation between L1/NgCAM and DM GRASP in the growth cone membrane is involved in L1 stimulated neurite outgrowth. Trans binding of L1 on retinal growth cones to ALCAM on the superior colliculus potentiates adhesion, leading to correct synaptic targeting.
Where:
  L1:ALCAM = complex of L1CAM, ALCAM
Evidence (PubMed): 8636239, 20016077

(8) Heat-Stable Antigen binds L1
Inputs: 5 CD24(27-59) + L1CAM
Outputs: L1:HSA
Takes place in: plasma membrane
Heat-stable antigen (HSA/mouse CD24) is expressed in both haematopoietic and neural cells. HSA binds to L1CAM and mediate cell adhesion and intracellular Ca2+ signals in neurons and B lymphoblasts.
Where:
  L1:HSA = complex of 5 CD24(27-59), L1CAM

(9) Cis-heterodimerization of L1 and Contactin-1/F3/F11
Inputs: L1CAM + CNTN1
Outputs: L1:CNTN1
Takes place in: plasma membrane
By analogy to the well-studied chicken system, L1 heterophilically binds to F3/F11/Contactin-1 in cis manner via an L1-binding site resides in the first two immunoglobulin-like domains of Contactin-1.
Where:
  L1:CNTN1 = complex of L1CAM, CNTN1
Evidence (PubMed): 7682821

Genes (sub-pathways included) (100): ALCAM, ANK1, ANK2, ANK3, AP2A1, AP2A2, AP2B1, AP2M1, AP2S1, CD24, CHL1, CLTA, CLTC, CNTN1, CNTN2, CNTN6, CNTNAP1, CSNK2A1, CSNK2A2, CSNK2B, DCX, DLG1, DLG3, DLG4, DNM1, DNM2, DNM3, DPYSL2, EGFR, EPHB2, EZR, FGFR1, GAP43, HSPA8, ITGA1, ITGA10, ITGA2, ITGA2B, ITGA5, ITGA9, ITGAV, ITGB1, ITGB3, KCNQ2, KCNQ3, KIF4A, KIF4B, L1CAM, LAMA1, LAMB1, LAMC1, LYPLA2, MAP2K1, MAP2K2, MAPK1, MAPK3, MSN, NCAM1, NCAN, NFASC, NRCAM, NRP1, NRP2, NUMB, PAK1, RAC1, RANBP9, RDX, RPS6KA1, RPS6KA2, RPS6KA3, RPS6KA4, RPS6KA5, RPS6KA6, SCN10A, SCN11A, SCN1A, SCN1B, SCN2A, SCN2B, SCN3A, SCN3B, SCN4A, SCN4B, SCN5A, SCN7A, SCN8A, SCN9A, SDCBP, SH3GL2, SHTN1, SPTA1, SPTAN1, SPTB, SPTBN1, SPTBN2, SPTBN4, SPTBN5, SRC, VAV2